Pathway: myo-inositol biosynthesis
Organism: Arabidopsis thaliana (Mouse-ear cress)

Class: Polyol metabolism

Sub-pathway: myo-inositol from D-glucose 6-phosphate
Step 1 of 2: Inositol-3-phosphate synthase isozyme 1, gene IPS1 (At4g39800), UniProt P42801, EC 5.5.1.4
  D-glucose 6-phosphate = 1D-myo-inositol 3-phosphate [RHEA:10716] PMID:20215587
  Cofactors: NAD(+)
  Location: Cytoplasm, cytosol. Nucleus
  Function: Key enzyme in myo-inositol biosynthesis pathway that catalyzes the conversion of glucose 6-phosphate to 1-myo-inositol 1-phosphate in a NAD-dependent manner (PubMed:20215587). Catalyzes the majority of myo-inositol synthesis required for plant growth and development (PubMed:20215587). Acts as a repressor of programmed cell death and protects plant cells against cell death under high light intensity or long days (PubMed:20215587). Controls its own transcription by inhibiting ATXR6 activity (PubMed:23341037). Reduces the deposition of inhibitory histone marks on its own promoter (PubMed:23341037).
Step 1 of 2: Inositol-3-phosphate synthase isozyme 2, gene IPS2 (At2g22240), UniProt Q38862, EC 5.5.1.4
  D-glucose 6-phosphate = 1D-myo-inositol 3-phosphate [RHEA:10716] PMID:20215587
  Cofactors: NAD(+)
  Location: Cytoplasm
  Function: Key enzyme in myo-inositol biosynthesis pathway that catalyzes the conversion of glucose 6-phosphate to 1-myo-inositol 1-phosphate in a NAD-dependent manner.
Step 1 of 2: Probable inositol 3-phosphate synthase isozyme 3, gene IPS3 (At5g10170), UniProt Q9LX12, EC 5.5.1.4
  D-glucose 6-phosphate = 1D-myo-inositol 3-phosphate [RHEA:10716] PMID:20215587
  Cofactors: NAD(+)
  Location: Cytoplasm
  Function: Key enzyme in myo-inositol biosynthesis pathway that catalyzes the conversion of glucose 6-phosphate to 1-myo-inositol 1-phosphate in a NAD-dependent manner.
Step 2 of 2: Bifunctional phosphatase IMPL2, chloroplastic, gene HISN7 (At4g39120), UniProt Q6NPM8, EC 3.1.3.15, 3.1.3.25, 3.1.3.93
  a myo-inositol phosphate + H2O = myo-inositol + phosphate [RHEA:24056] PMID:19339506, PMID:20023146
  L-histidinol phosphate + H2O = L-histidinol + phosphate [RHEA:14465] PMID:20023146
  beta-L-galactose 1-phosphate + H2O = L-galactose + phosphate [RHEA:26349] PMID:19339506
  Cofactors: Mg(2+)
  Location: Plastid, chloroplast
  Function: Phosphatase required for histidine production. Also acts on L-galactose 1-phosphate (L-Gal 1-P), D-myoinositol 3-phosphate (D-Ins 3-P) and D-myoinositol 1-phosphate (D-Ins 1-P).
Step 2 of 2: Phosphatase IMPL1, chloroplastic, gene IMPL1 (At1g31190), UniProt Q94F00, EC 3.1.3.25
  a myo-inositol phosphate + H2O = myo-inositol + phosphate [RHEA:24056] PMID:19339506
  Cofactors: Mg(2+)
  Location: Plastid, chloroplast stroma
Step 2 of 2: Inositol-phosphate phosphatase, gene VTC4 (At3g02870), UniProt Q9M8S8, EC 3.1.3.25, 3.1.3.93
  a myo-inositol phosphate + H2O = myo-inositol + phosphate [RHEA:24056] PMID:15550539, PMID:19339506
  beta-L-galactose 1-phosphate + H2O = L-galactose + phosphate [RHEA:26349] PMID:15550539, PMID:19339506
  Cofactors: Mg(2+)
  Regulation: Inhibited by LiCl or CaCl(2). Not inhibited by ascorbate.
